Dlx5 (MGI:MGI:101926)
GO-CAM causal activity model. Organism: Mus musculus.

Annotated activities:
- Dlx5 has DNA binding [PMID 9415433]
- Dlx5 acts causally upstream of or within positive regulation of epithelial cell proliferation (occurs in otocyst epithelium) [PMID 16900517]
- Dlx5 acts causally upstream of or within positive regulation of gene expression [PMID 25937343]
- Dlx5 acts causally upstream of or within anatomical structure formation involved in morphogenesis (results in formation of anatomical entity urethra of male) [PMID 17878916]
- Dlx5 acts causally upstream of or within olfactory bulb interneuron differentiation [PMID 25937343]
- Dlx5 acts causally upstream of or within roof of mouth development (results in development of secondary palate) [PMID 17420000]
- Dlx5 acts causally upstream of or within positive regulation of transcription by RNA polymerase II (input Dlx6) [PMID 17420000]
- Dlx5 acts causally upstream of or within positive regulation of transcription by RNA polymerase II (input Dlx5) [PMID 17420000]
- Dlx5 acts causally upstream of or within face morphogenesis [PMID 16330189]
- Dlx5 acts causally upstream of or within head development [PMID 15306564]
- Dlx5 acts causally upstream of or within positive regulation of canonical Wnt signaling pathway [PMID 17804636]
- Dlx5 acts causally upstream of or within axonogenesis (occurs in CNS neuron (sensu Vertebrata); occurs in olfactory lobe) [PMID 12533617]
- Dlx5 acts causally upstream of or within olfactory pit development (results in development of nasal pit epithelium) [PMID 12533617]
- Dlx5 acts causally upstream of or within axon guidance (occurs in olfactory lobe) [PMID 17804636]
- Dlx5 acts causally upstream of or within interneuron axon guidance [PMID 25937343]
- Dlx5 acts causally upstream of or within ear development (results in development of middle ear mesenchyme) [PMID 16330189]
- Dlx5 acts causally upstream of or within bone morphogenesis [PMID 16330189]
- Dlx5 acts causally upstream of or within epithelial cell differentiation (occurs in urethra of male; results in acquisition of features of epithelial cell) [PMID 17878916]
- Dlx5 acts causally upstream of or within inner ear morphogenesis [PMID 16900517]
- Dlx5 acts causally upstream of or within regulation of DNA-templated transcription [PMID 12142028]
- Dlx5 acts causally upstream of or within embryonic limb morphogenesis [PMID 18326838]
- Dlx5 acts causally upstream of or within roof of mouth development (results in development of palatal shelf) [PMID 16330189]
- Dlx5 has protein binding; input Maged1 [PMID 11084035]
Other statements:
- Dlx5 (located in cytoplasm (part of forebrain)) [PMID 10516593]
- Dlx5 (located in nucleus (part of forebrain)) [PMID 10516593]